Regulated entity: ITPR1
Type: protein
Organism: Homo sapiens
Identifier: Q14643
Protein name: Inositol 1,4,5-trisphosphate-gated calcium channel ITPR1

Curated causal relations that act on it:
- ITPRIPL1 (Inositol 1,4,5-trisphosphate receptor-interacting protein-like 1) up-regulates ITPR1 by binding.
  Evidence (PMID 21368195; Homo sapiens, neuron; Induces Ca2+ release that increases the binding affinity of Shh for Boc.): Recruitment of g protein also can activate phospholipase c (plc) that in turn increases inositol triphosphate (ip3) levels and induces ca2+ release from internal stores.
- 1D-myo-inositol 1,4,5-trisphosphate (small molecule) up-regulates the activity of ITPR1 by chemical activation.
  Evidence (PMID 24646566; Homo sapiens): The key event in activation of fluid secretion is an increase in intracellular [ca2+] ([ca2+]i) triggered by ip3-induced release of ca2+ from er via the ip3r. ip3rs determine the site of initiation and the pattern of [ca2+]i signal in the cell.
- FYN (Tyrosine-protein kinase Fyn) up-regulates ITPR1 by phosphorylation at Tyr353 (NAQEKMVySLVSVPE).
  Evidence (PMID 14761954; Homo sapiens): We have identified tyrosine 353 (tyr353) in the ip3-binding domain of type 1 ip3r (ip3r1) as a phosphorylation site for fyntyrosine phosphorylation of ip3r1 increased ip3 binding at low ip3 concentrations (<10 nm).
- RORA (Nuclear receptor ROR-alpha) increases the expression of ITPR1 by transcriptional regulation.
  Evidence (PMID 19381306; Mus musculus, cerebellar Purkinje cell): RORα regulates the expression of several genes in Purkinje cells. RORα becomes highly expressed in postmitotic Purkinje cells. It regulates their maturation, particularly dendritic differentiation. Dendritogenesis and the expression of several genes, including Shh, Itpr1, Pcp4, Calb1, Pcp2, and Slc1a6, normally expressed in mature Purkinje cells, are inhibited in RORα-deficient mice.
- ERP44 (Endoplasmic reticulum resident protein 44) down-regulates the activity of ITPR1 by binding.
  Evidence (PMID 15652484; Homo sapiens, HeLa cell): In this study, we found that ERp44, an ER lumenal protein of the thioredoxin family, directly interacts with the third lumenal loop of IP(3)R type 1 (IP(3)R1) and that the interaction is dependent on pH, Ca(2+) concentration, and redox state. In this study we demonstrated that ERp44 directly interacts with the L3V domain of IP3R1, thereby inhibiting its channel activity.
- Erlin (complex: ERLIN1, ERLIN2) destabilizes ITPR1 by binding.
  Evidence (PMID 19240031; Rattus fuscipes, Rat-1 cell): Here we report that the ER membrane protein SPFH1 and its homolog SPFH2 form a heteromeric approximately 2 MDa complex that binds to IP(3)R tetramers immediately after their activation and is required for their processing. The complex is ring-shaped (diameter approximately 250A(),) and RNA interference-mediated depletion of SPFH1 and SPFH2 blocks IP(3)R polyubiquitination and degradation.
- PRKACA (cAMP-dependent protein kinase catalytic subunit alpha) down-regulates the activity of ITPR1 by phosphorylation at Ser1598 (RNAARRDsVLAASRD), Ser1764 (RPSGRREsLTSFGNG).
  Evidence (PMID 12529267; in vitro): IP(3)R-I was phosphorylated by PKA and PKG in vitro and exclusively by PKG in vivo. Sequential phosphorylation by PKA and by PKG-Ialpha in vitro showed that PKA phosphorylated the same site as PKG (presumably S(1755)) and an additional PKA-specific site (S(1589)). Phosphorylation of IP(3)R-I in microsomes by PKG, PKA, or a combination of PKG and PKA inhibited IP(3)-induced Ca(2+) release to the same extent, implying that inhibition was mediated by phosphorylation of the PKG-specific site.
- RNF170 (E3 ubiquitin-protein ligase RNF170) down-regulates the activity of ITPR1 by polyubiquitination.
  Evidence (PMID 21610068; Homo sapiens, HeLa cell): In summary, here we present evidence that RNF170 is an E3 ligase that mediates IP3 receptor ubiquitination and processing by the UPP and that it is recruited to activated IP3 receptors by the erlin1/2 complex to which it is constitutively bound.
- PRKG1 (cGMP-dependent protein kinase 1) acts, with unknown effect, on ITPR1 by phosphorylation at Ser1764 (RPSGRREsLTSFGNG).
  Evidence (PMID 8132598; Rattus norvegicus, vascular smooth muscle cell): Phosphorylation of the inositol 1,4,5-trisphosphate receptor by cyclic GMP-dependent protein kinase.   The synthetic peptide corresponding to serine 1755 (GRRESLTSFG) was phosphorylated with aKm in the range of 30-40 microM by both kinases. The kinetic analysis revealed that this peptide substrate is the best substrate described for cGMP kinase to date. Vascular smooth muscle cells prelabeled with [32P]orthophosphate and treated with atrial natriuretic peptide or sodium nitroprusside to elevate cGMP also resulted in increased labeling of the IP3 receptor. Phosphorylation of IP3 receptor by cGMP kinase may regulate the function of IP3 receptor in vascular smooth muscle cells and contribute to the effect of cGMP to regulate intracellular calcium levels.